Regulog: Fur - Psychromonadaceae/Aeromonadales
Species: Psychromonadaceae/Aeromonadales
Database: RegPrecise 3
Biological process: Iron homeostasis
Effector: Iron ion, (Fe2+)
Regulator family: FUR
Regulator type: Transcription factor
Regulation mode: repressor (activator)
Genomes: Moritella sp. PE36 (58 genes); Psychromonas sp. CNPT3 (23 genes); Psychromonas ingrahamii 37 (5 genes); Aeromonas hydrophila subsp. hydrophila ATCC 7966 (54 genes); Aeromonas salmonicida subsp. salmonicida A449 (55 genes); Tolumonas auensis DSM 9187 (21 genes)
Most common sites: AAATAAAAATGATTACCATTT, TATTGAGAACTGTTATCAAAC, TAATGAAAATCAATATCATTA, AATTGATAATCGCTTTCATTC, GAATGAAAGCGATTATCAATT, AGATGCAAATGATTAGCAATT

Regulated gene orthologs, most conserved first:
- fhuB (ABC transporter ATP-binding protein YojI): 4 of 6 genomes (PE36_19080, AHA_4276, ASA_4364, Tola_1489)
- fecE (Iron(III) dicitrate transport ATP-binding protein FecE (TC 3.A.1.14.1)): 4 of 6 genomes (PE36_02312, PCNPT3_08715, AHA_1966, ASA_1847)
- exbB2 (Ferric siderophore transport system, biopolymer transport protein ExbB): 4 of 6 genomes (PE36_02297, PCNPT3_00176, AHA_4250, ASA_4321)
- exbD2 (Ferric siderophore transport system, biopolymer transport protein ExbD): 4 of 6 genomes (PE36_02292, PCNPT3_00181, AHA_4249, ASA_4320)
- tonB2 (Ferric siderophore transport system, periplasmic binding protein TonB): 4 of 6 genomes (PE36_02287, PCNPT3_00186, AHA_4248, ASA_4319)
- fbpA (Ferric iron ABC transporter, iron-binding protein): 4 of 6 genomes (PE36_07672, PCNPT3_11948, Ping_3007, Tola_2559)
- hutB (Hemin ABC transport system, periplasmic component): 3 of 6 genomes (PE36_06587, AHA_0966, ASA_3334)
- hutC (Hemin ABC transporter, permease protein): 3 of 6 genomes (PE36_06582, AHA_0965, ASA_3335)
- hutD (Hemin ABC transporter, ATP-binding protein): 3 of 6 genomes (PE36_06577, AHA_0964, ASA_3336)
- hutX (Putative heme iron utilization protein): 3 of 6 genomes (PE36_06592, AHA_0967, ASA_3333)
- hutZ (Pyridoxamine 5'-phosphate oxidase-related putative heme iron utilization protein # hutZ): 3 of 6 genomes (PE36_06597, AHA_0968, ASA_3332)
- PE36_02307 (TonB system biopolymer transport component; Chromosome segregation ATPase): 3 of 6 genomes (PE36_02307, AHA_4252, ASA_4323)
- AHA_4251 (TonB system biopolymer transport component): 3 of 6 genomes (PE36_02302, AHA_4251, ASA_4322)
- PE36_02282 (TPR domain protein, putative component of TonB system): 3 of 6 genomes (PE36_02282, AHA_4247, ASA_4318)
- fbpB (Ferric iron ABC transporter, permease protein): 3 of 6 genomes (PE36_07667, Ping_3006, Tola_2558)
- fbpC (Ferric iron ABC transporter, ATP-binding protein): 3 of 6 genomes (PE36_07662, Ping_3005, Tola_2557)
- COG3205 (Predicted membrane protein): 3 of 6 genomes (Ping_0309, AHA_3578, ASA_3536)
- tonB1 (Ferric siderophore transport system, periplasmic binding protein TonB): 3 of 6 genomes (AHA_1987, ASA_1867, Tola_1802)
- exbB1 (Biopolymer transport protein ExbB): 3 of 6 genomes (AHA_1986, ASA_1866, Tola_1801)
- exbD1 (Biopolymer transport protein ExbD): 3 of 6 genomes (AHA_1985, ASA_1865, Tola_1800)
- feoA (Ferrous iron transport protein A): 3 of 6 genomes (AHA_2744, ASA_1629, Tola_2146)
- feoB (Ferrous iron transport protein B): 3 of 6 genomes (AHA_2743, ASA_1630, Tola_2145)
- feoC (Ferrous iron transport protein C): 3 of 6 genomes (AHA_2742, ASA_1631, Tola_2144)
- fhuC (Ferric hydroxamate ABC transporter (TC 3.A.1.14.3), ATP-binding protein FhuC): 3 of 6 genomes (AHA_4277, ASA_4365, Tola_1485)
- fhuD (Ferric hydroxamate ABC transporter (TC 3.A.1.14.3), periplasmic substrate binding protein FhuD): 3 of 6 genomes (AHA_4278, ASA_4366, Tola_1486)
- fhuE (Ferric hydroxamate ABC transporter (TC 3.A.1.14.3), permease component FhuB): 3 of 6 genomes (AHA_4279, ASA_4367, Tola_1487)
- PCNPT3_10053 (ABC transporter ATP-binding protein): 2 of 6 genomes (PE36_21074, PCNPT3_10053)
- sitA (Manganese ABC transporter, periplasmic-binding protein SitA): 2 of 6 genomes (PE36_17360, PCNPT3_07645)
- sitB (Manganese ABC transporter, ATP-binding protein SitB): 2 of 6 genomes (PE36_17355, PCNPT3_07650)
- sitC (Manganese ABC transporter, inner membrane permease protein SitC): 2 of 6 genomes (PE36_17350, PCNPT3_07655)
- sitD (Manganese ABC transporter, inner membrane permease protein SitD): 2 of 6 genomes (PE36_17345, PCNPT3_07660)
- fecF (Iron(III) dicitrate transport system periplasmic substrate-binding transport protein): 2 of 6 genomes (PE36_02322, PCNPT3_08705)
- fecD (Iron(III) dicitrate transport system permease protein FecD (TC 3.A.1.14.1)): 2 of 6 genomes (PE36_02317, PCNPT3_08710)
- PCNPT3_00166 (TonB system biopolymer transport component): 2 of 6 genomes (PE36_07037, PCNPT3_00166)
- PCNPT3_00171 (MotA/TolQ/ExbB proton channel family protein): 2 of 6 genomes (PE36_07032, PCNPT3_00171)
- PCNPT3_00191 (TPR domain protein, putative component of TonB system): 2 of 6 genomes (PE36_07012, PCNPT3_00191)
- PE36_17585 (Ferric anguibactin-binding protein): 2 of 6 genomes (PE36_17585, Tola_0677)
- PE36_17590 (catechol siderophore ABC transporter, permease protein): 2 of 6 genomes (PE36_17590, Tola_0676)
- PE36_17595 (ferric anguibactin transport system permease protein FatC): 2 of 6 genomes (PE36_17595, Tola_0675)
- PE36_17600 (ferric anguibactin transport ATP-binding protein): 2 of 6 genomes (PE36_17600, Tola_0674)
- irpA (Iron-regulated protein A precursor): 2 of 6 genomes (PE36_01255, Ping_0688)
- AHA_1970 (hypothetical protein): 2 of 6 genomes (AHA_1970, ASA_1851)
- fstC (Colicin I receptor precursor): 2 of 6 genomes (AHA_1969, ASA_1850)
- AHA_1968 (ABC-type Fe3+-siderophore transport system, permease component): 2 of 6 genomes (AHA_1968, ASA_1849)
- AHA_1967 (ABC-type Fe3+-siderophore transport system, permease component): 2 of 6 genomes (AHA_1967, ASA_1848)
- Ping_1736 (Uncharacterized iron-regulated protein): 2 of 6 genomes (AHA_0971, ASA_3329)
- mntH (Manganese transport protein MntH): 2 of 6 genomes (AHA_0709, ASA_0706)
- hemC (Porphobilinogen deaminase (EC 2.5.1.61)): 2 of 6 genomes (AHA_0469, ASA_3875)
- hemD (Uroporphyrinogen-III synthase (EC 4.2.1.75)): 2 of 6 genomes (AHA_0468, ASA_3876)
- hemX (uroporphyrin-III C-methyltransferase HemX): 2 of 6 genomes (AHA_0467, ASA_3877)
- hemY (HemY protein): 2 of 6 genomes (AHA_0466, ASA_3878)
- hutR (TonB-dependent heme receptor HutR): 2 of 6 genomes (AHA_0972, ASA_2695)
- PE36_21664 (Iron(III) dicitrate transport ATP-binding protein FecE (TC 3.A.1.14.1)): 1 of 6 genomes (PE36_21664)
- PE36_02327 (Ferric siderophore receptor-like protein, TonB-dependent): 1 of 6 genomes (PE36_02327)
- PE36_09918 (Transcriptional regulator, AraC family): 1 of 6 genomes (PE36_09918)
- ftr1 (High-affinity Fe2+/Pb2+ permease): 1 of 6 genomes (PCNPT3_00271)
- hugW (Radical SAM family protein HutW, similar to coproporphyrinogen III oxidase, oxygen-independent, associated with heme uptake): 1 of 6 genomes (ASA_1862)
- fstB (Ferrichrome-iron receptor): 1 of 6 genomes (ASA_4368)
- entD (4'-phosphopantetheinyl transferase entD (EC 2.7.8.-)): 1 of 6 genomes (ASA_1846)
- entC (Isochorismate synthase (EC 5.4.4.2)): 1 of 6 genomes (ASA_1838)
- entE (2,3-dihydroxybenzoate-AMP ligase (EC 2.7.7.58)): 1 of 6 genomes (ASA_1839)
- entB (Isochorismatase (EC 3.3.2.1) of siderophore biosynthesis): 1 of 6 genomes (ASA_1840)
- entF (Enterobactin synthetase component F (EC 2.7.7.-)): 1 of 6 genomes (ASA_1841)
- entA (2,3-dihydro-2,3-dihydroxybenzoate dehydrogenase (EC 1.3.1.28)): 1 of 6 genomes (ASA_1842)
- fhuA (Ferric hydroxamate outer membrane receptor FhuA): 1 of 6 genomes (ASA_4363)
- sodA (Manganese superoxide dismutase (EC 1.15.1.1)): 1 of 6 genomes (ASA_3721)
